# DEF6
Type: protein
Organism: Homo sapiens
Identifier: Q9H4E7
Protein name: Differentially expressed in FDCP 6 homolog

Curated causal relations that act on it:
1. LCK (Tyrosine-protein kinase Lck) up-regulates the activity of DEF6 by phosphorylation at Tyr133 (NFLSEDKyPLIMVPD), Tyr210 (SMAIHEVyQELIQDV), Tyr144 (MVPDEVEyLLKKVLS).
  Evidence (PMID 18976935; Homo sapiens): Here, we report that the T cell receptor (TCR)-induced translocation of SLAT to the immunological synapse required Lck-mediated phosphorylation of two tyrosine residues located in an immunoreceptor tyrosine-based activation motif-like sequence but was independent of the SLAT PH domain. This subcellular relocalization was coupled to, and necessary for, activation of the NFAT pathway These results indicate that SLAT undergoes Lck-dependent phosphorylation on Tyr-144 and Tyr-133 upon TCR and CD28 stimulation.
  Evidence (PMID 12923183; in vitro): In vitro kinase assays indeed demonstrated that Lck can phosphorylate wild-type IBP but not the Y210F mutant. IBP Binds PI(3,4,5)P3 upon Phosphorylation by Lck